Regulon: sdiA regulon
Species: Escherichia coli str. K-12 substr. MG1655
Database: Abasy Atlas
Regulator gene: b1916, DNA-binding transcriptional dual regulator SdiA

Activated targets (5):
- rflP, anti-FlhDC factor RflP: strong evidence
- rsd (b3995), regulator of σ70 (σD), stationary phase protein: strong evidence
- b4452, ncRNA: strong evidence
- rmf (b0953), ribosome modulation factor: strong evidence
- gadW (b3515), GadW DNA-binding transcriptional dual regulator: strong evidence

Repressed targets (2):
- ftsA (b0094), essential cell division protein FtsA: strong evidence
- ftsZ (b0095), essential cell division protein FtsZ: strong evidence

Targets with both effects (1):
- ftsQ (b0093), essential cell division protein FtsQ: strong evidence
